Pathway figure: Illustration of known and hypothesized BR signaling pathway
Paper: Integrating Phosphoproteomics and Bioinformatics to Study Brassinosteroid-Regulated Phosphorylation Dynamics in Arabidopsis. Li-Ling Lin, et al. BMC Genomics. 2015;16(1):533. PMC4506601, F8
Possible Homo sapiens genes, matched automatically to the figure's text: MAPK10, MAPK13, MAPK9, ABCB4, BAK1, BIN2, CSNK2A2, CSNK2B, MAPK14, GSK3A, GSK3B, MAPK12, MAPK3, MAPK11, MAPK8, CSNK2A1, MAPK1

Caption: Illustration of known and hypothesized BR signaling pathway. Integration of identified phosphoproteins, proposed the kinases and its substrates network from this study, as well as known BR response signals from literature, the BR phosphosignaling network was constructed. The crosstalk between BR response, auxin and ABA signaling was displayed. The orange, green and blue nodes denote the identified phosphoproteins in this study, the kinase, and the BR-related proteins, respectively. The interaction or relationships between proteins are obtained from literature and our bioinformatics inference
